An enzyme

[Reaction]
* a 1-acyl-2-palmitoyl-[glycerolipid] + 2 reduced ferredoxin [iron-sulfur] cluster + O2 + 2 H+ = a 1-acyl-2-palmitoleoyl-[glycerolipid] + 2 oxidized ferredoxin [iron-sulfur] cluster + 2 H2O

[Substrates]
* 1-acyl-2-palmitoyl-[glycerolipid]; reduced ferredoxin [iron-sulfur] cluster; O2; H+

[Products]
* 1-acyl-2-palmitoleoyl-[glycerolipid]; oxidized ferredoxin [iron-sulfur] cluster; H2O

This enzyme is sn-2 palmitoyl-lipid 9-desaturase.
EC 1.14.19.27
Class: Oxidoreductases > Acting on paired donors, with incorporation or reduction of molecular oxygen > With oxidation of a pair of donors resulting in the reduction of O2 to two molecules of water
Systematic name: 1-acyl-2-palmitoyl-[glycerolipid],ferredoxin:oxygen oxidoreductase (9,10 cis-dehydrogenating)
Also called: DesC2

[Comment]
* The enzyme, characterized from the cyanobacterium Nostoc sp. 36, introduces a cis double bond at carbon 9 of palmitoyl groups (16:0) attached to the sn-2 position of glycerolipids.

[Orthologs]
* sn-2 palmitoyl-lipid 9-desaturase (desC2, K23036)

[History]
* EC 1.14.19.27 created 2015

[References]
* Chintalapati S et al. A novel Delta9 acyl-lipid desaturase, DesC2, from cyanobacteria acts on fatty acids esterified to the sn-2 position of glycerolipids. Biochem J 398:207-14 (2006) PMID:16689682
